Reaction class: N1a-N1c:*+*-C1a+C1a:C8y-C8y
KEGG reaction class RC03257 (atom-type changes at the reaction centre, the different atoms and the matched atoms)

## Substrate-product pairs
* Adenine in rRNA / N6-Dimethyladenine in rRNA
* 8-Amino-8-demethylriboflavin / Roseoflavin

## Reactions
* 2 S-Adenosyl-L-methionine + Adenine in rRNA <=> 2 S-Adenosyl-L-homocysteine + N6-Dimethyladenine in rRNA (R10716)
* 2 S-Adenosyl-L-methionine + 8-Amino-8-demethylriboflavin <=> 2 S-Adenosyl-L-homocysteine + Roseoflavin (R11778)

## Orthologs
* 23S rRNA (adenine-N6)-dimethyltransferase [EC:2.1.1.184] (K00561)
* 16S rRNA (adenine1518-N6/adenine1519-N6)-dimethyltransferase [EC:2.1.1.182] (K02528)
* 18S rRNA (adenine1779-N6/adenine1780-N6)-dimethyltransferase [EC:2.1.1.183] (K14191)
* 8-amino-8-demethylriboflavin N,N-dimethyltransferase [EC:2.1.1.343] (K22269)
